Left side:
- ethylnitronate [aci-nitroethane]: CHEBI:77894; formula C2H5NO2, charge 0; SMILES C/C=[N+](\[O-])O
- FMNH2 [FMNH2(2−)]: CHEBI:57618; formula C17H21N4O9P, charge -2; SMILES Cc1cc2c(cc1C)N(C[C@H](O)[C@H](O)[C@H](O)COP(=O)([O-])[O-])c1[nH]c(=O)[nH]c(=O)c1N2
- O2 [dioxygen]: CHEBI:15379; formula O2, charge 0; SMILES O=O
Right side:
- acetaldehyde: CHEBI:15343; formula C2H4O, charge 0; SMILES CC=O
- FMN [FMN(3−)]: CHEBI:58210; formula C17H18N4O9P, charge -3; SMILES Cc1cc2nc3c(=O)[n-]c(=O)nc-3n(C[C@H](O)[C@H](O)[C@H](O)COP(=O)([O-])[O-])c2cc1C
- nitrite: CHEBI:16301; formula NO2, charge -1; SMILES O=N[O-]
- H2O [water]: CHEBI:15377; formula H2O, charge 0; SMILES O
- 2 x H(+) [hydron]: CHEBI:15378; formula H, charge 1; SMILES [H+]
Reaction SMILES (left to right): CC=[N+]([O-])O.CC1=C(C)C=C2C(=C1)NC1=C(NC(=O)NC1=O)N2C[C@H](O)[C@H](O)[C@H](O)COP(=O)([O-])[O-].O=O>>[H]C(C)=O.CC1=C(C)C=C2C(=C1)/N=C1/C(=O)[N-]C(=O)N=C1N2C[C@H](O)[C@H](O)[C@H](O)COP(=O)([O-])[O-].O=N[O-].[H]O[H].[H+].[H+]
Status: approved, chemically balanced.

Literature: PMID:19577534

These participants make up RHEA:26458: ethylnitronate + FMNH2 + O2 = acetaldehyde + FMN + nitrite + H2O + 2 H(+)
Gene Ontology function: GO:0036434 nitronate monooxygenase (FMN-linked) activity
Cross-references: MetaCyc 2-NITROPROPANE-DIOXYGENASE-RXN; KEGG R00025
